methyl jasmonate
Apis mellifera, Comparative Toxicogenomics Database, MeSH C072239

Methyl jasmonate results in increased activity of protein:
- HSTRPA (PMID 29445768)

Interactions in context:
- [methyl jasmonate results in increased activity of HSTRPA protein] which results in increased uptake of Calcium (PMID 29445768)
